Reaction: formamide (MNXM1231) + H2O (WATER) = formate (MNXM39) + NH4(+) (MNXM729302)
Mass and charge balanced.

The same reaction in each source database:
- BiGG: Formate + H+ + Ammonium = H2O H2O + Formamide
- BiGG: Formate + Ammonium = H2O H2O + Formamide
- BiGG: Ammonium + Formate = H2O H2O + Formamide
- KEGG: Formamide + H2O <=> Formate + Ammonia
- MetaCyc: formamide + H2O => formate + ammonium
- Rhea: formamide + H2O = formate + NH4(+)
- ModelSEED: H2O + Formamide = NH3 + Formate
- VMH: Water + Formamide => Ammonium + Formate

Names: Formamidase; Formamidase, glyoxysomal; formamide amidohydrolase; Formamide amidohydrolase; R00524; FORMAMIDASE-RXN; reac_327; rxn295_p; R_FORAMDg; R_FORAMDx; formamidase; R_FORA
EC numbers: 3.5.1.49 (formamidase)
Source identifiers: BiGG FORA, BiGG FORAMD, BiGG FORAMDx, KEGG R00524, MetaCyc FORMAMIDASE-RXN, Rhea 21948, ModelSEED rxn00374, ModelSEED rxn30669, ModelSEED rxn33524, ModelSEED rxn34213, ModelSEED rxn35245, ModelSEED rxn35315, VMH FORAMD
MetaNetX MNXR99615
